MNXR137636: Oxygen Independent coprop or phyrinogen-III oxidase

Reaction: 2 5'-deoxyadenosine + 2 ferrodoxin (reduced form 4:2) + 2 CO2 + protoporphyrinogen IX + 2 NADP(+) + 2 L-methionine = 2 ferrodoxin (oxidized form 4:2) + 2 S-adenosyl-L-methionine + coproporphyrinogen III + 2 NADPH
Not balanced or not checked.

The same reaction in each source database:
- ModelSEED rxn13682 (Oxygen Independent coprop or phyrinogen-III oxidase; CPPPGOAN): 2 NADPH + 2 S-Adenosyl-L-methionine + CoproporphyrinogenIII + 2 ferrodoxin (oxidized form 4:2) = 2 NADP + 2 CO2 + 2 L-Methionine + 2 H+ + ProtoporphyrinogenIX + 2 5'-Deoxyadenosine + 2 ferrodoxin (reduced form 4:2)
